A compound

[Properties]
* Formula: C32H46Br2O10
* Exact mass: 748.1458
* Mol weight: 750.5096

[Classification]
* Natural toxins > Cyanotoxins > Alkaloids > Aplysiatoxins

The compound described above: 19-Bromoaplysiatoxin
KEGG compound C16770

[Cross-references]
* CAS: 66648-18-8
* PubChem: 96023294
* ChEBI: 80717
* NIKKAJI: J2.805.580C
